ncl (ZFIN:ZDB-GENE-030131-6986)
Organism: Danio rerio
Type: Gene Ontology causal activity model

Annotated activities:
- nucleolin acts causally upstream of or within rRNA transcription [mutant phenotype: PMID 24077883]
- nucleolin acts causally upstream of or within rRNA processing [mutant phenotype: PMID 24077883]
- nucleolin acts causally upstream of or within heart looping [mutant phenotype: PMID 24077883]